Dnmt3b: innate immunity interactions
Curated in InnateDB. Organism: Mus musculus.

- Bmi1 interacts with Dnmt3b (physical association). anti bait coimmunoprecipitation, PMID 17726103; affinity chromatography technology, PMID 17726103
- Cbx2 interacts with Dnmt3b (physical association). anti bait coimmunoprecipitation, PMID 17726103; affinity chromatography technology, PMID 17726103
- Dnmt3b interacts with Pcgf2 (physical association). anti bait coimmunoprecipitation, PMID 17726103; affinity chromatography technology, PMID 17726103
- Dnmt3b interacts with Shh (physical association; Shh dna). chromatin immunoprecipitation assay, stromal cell, bone marrow, PMID 28215635